Curated chemical-gene interactions, Comparative Toxicogenomics Database
Organism: Sus scrofa

Interactions in context:
- CYP2D6 protein results in increased hydroxylation of the compound (PMID 11880238)

Compound: Calcifediol (MeSH D002112)
